QKI (quaking homolog, KH domain RNA binding (mouse))
Signalling relations curated in SPIKE. Organism: Homo sapiens.

- Interacts with: PCBP2 (IP) [PMID 16713569]; PSMF1 (IP) [PMID 16713569]; CCNB1 (IP) [PMID 16713569]; PCBP4 (IP) [PMID 16713569]; RBFOX1 (Y2H) [PMID 16713569]; DAZ1 (Y2H) [PMID 12511597, 17145710]; SERF2 (IP) [PMID 16713569]; USH1C (IP) [PMID 16713569]; HYPK (Y2H) [PMID 16713569]; ABHD2 (IP) [PMID 16713569]; SETDB1 (IP) [PMID 16713569]; PRMT1 (IP) [PMID 16713569]; DEPP1 (IP) [PMID 16713569]; THAP1 (IP) [PMID 16713569]; FANCL (IP) [PMID 16713569]; ELAVL3 (IP) [PMID 16713569]; PTBP2 (IP) [PMID 16713569]; PCBP1 (IP) [PMID 16713569]; HCLS1 (IP) [PMID 16713569]; EYA3 (IP) [PMID 16713569]; PAX6 (IP) [PMID 16713569]; HNRNPK (IP) [PMID 16189514, 16713569]; RBM14 (IP) [PMID 16713569]; EFTUD2 (IP) [PMID 16713569]; RBPMS (IP) [PMID 16713569]
- Interacts with: LHX3 (IP) [PMID 16713569]; RBFOX2 (IP) [PMID 16713569]; FUBP3 (IP) [PMID 16713569]; RBM24 (IP) [PMID 16713569]; RNF138 (IP) [PMID 16713569]; PTBP1 (IP) [PMID 16713569]